Possible Homo sapiens genes, matched automatically to the figure's text: MCL1, SCN11A, CCL2, MIR223, IL6, IL6R, IL10, NFKB1, NFKB2

Caption: A novel immune cell therapy system based on the CD47-SIRPα signaling pathway was developed for precise treatment of atherosclerotic plaques: by activating and terminating CD47-SIRPα binding, the engineered monocytes have dual functions of inhibiting lipoprotein phagocytosis and reversing the proinflammatory microenvironment, demonstrating potential for cell therapy in cardiovascular diseases
Paper: CD47-SIRPα signaling-inspired engineered monocytes for preventing the progression of atherosclerotic plaques. Qing Xia, et al. Mater Today Bio. 2024 Oct;28(NA). PMC11357865, F0
Pathway figure: CD47-SIRPA signaling-inspired engineered monocytes for preventing the progression of atherosclerotic plaques
